Equation: beta-D-Man-(1->4)-beta-D-GlcA-(1->2)-alpha-D-Man-(1->3)-beta-D-Glc-(1->4)-alpha-D-Glc-di-trans,octa-cis-undecaprenyl diphosphate + phosphoenolpyruvate = 4,6-Me(COOH)C-beta-D-Man-(1->4)-beta-D-GlcA-(1->2)-alpha-D-Man-(1->3)-beta-D-Glc-(1->4)-alpha-D-Glc-di-trans,octa-cis-undecaprenyl diphosphate + phosphate
Participants:
- beta-D-Man-(1->4)-beta-D-GlcA-(1->2)-alpha-D-Man-(1->3)-beta-D-Glc-(1->4)-alpha-D-Glc-di-trans,octa-cis-undecaprenyl diphosphate [β-D-Man-(1→4)-β-D-GlcA-(1→2)-α-D-Man-(1→3)-β-D-Glc-(1→4)-α-D-Glc-1-diphospho-ditrans,polycis-undecaprenol(3−)]: CHEBI:61230; formula C85H137O33P2, charge -3; SMILES CC(C)=CCC/C(C)=C/CC/C(C)=C/CC/C(C)=C\CC/C(C)=C\CC/C(C)=C\CC/C(C)=C\CC/C(C)=C\CC/C(C)=C\CC/C(C)=C\CC/C(C)=C\COP(=O)([O-])OP(=O)([O-])O[C@H]1O[C@H](CO)[C@@H](O[C@@H]2O[C@H](CO)[C@@H](O)[C@H](O[C@H]3O[C@H](CO)[C@@H](O)[C@H](O)[C@@H]3O[C@@H]3O[C@H](C(=O)[O-])[C@@H](O[C@@H]4O[C@H](CO)[C@@H](O)[C@H](O)[C@@H]4O)[C@H](O)[C@H]3O)[C@H]2O)[C@H](O)[C@H]1O
- phosphoenolpyruvate [phosphonatoenolpyruvate]: CHEBI:58702; formula C3H2O6P, charge -3; SMILES C=C(OP(=O)([O-])[O-])C(=O)[O-]
- 4,6-Me(COOH)C-beta-D-Man-(1->4)-beta-D-GlcA-(1->2)-alpha-D-Man-(1->3)-beta-D-Glc-(1->4)-alpha-D-Glc-di-trans,octa-cis-undecaprenyl diphosphate [4,6-Me(COOH)C-β-D-Man-(1→4)-β-D-GlcA-(1→2)-α-D-Man-(1→3)-β-D-Glc-(1→4)-α-D-Glc-1-diphospho-ditrans,polycis-undecaprenol(4−)]: CHEBI:62860; formula C88H138O35P2, charge -4; SMILES CC(C)=CCC/C(C)=C/CC/C(C)=C/CC/C(C)=C\CC/C(C)=C\CC/C(C)=C\CC/C(C)=C\CC/C(C)=C\CC/C(C)=C\CC/C(C)=C\CC/C(C)=C\COP(=O)([O-])OP(=O)([O-])O[C@H]1O[C@H](CO)[C@@H](O[C@@H]2O[C@H](CO)[C@@H](O)[C@H](O[C@H]3O[C@H](CO)[C@@H](O)[C@H](O)[C@@H]3O[C@@H]3O[C@H](C(=O)[O-])[C@@H](O[C@@H]4O[C@@H]5COC(C)(C(=O)[O-])O[C@H]5[C@H](O)[C@@H]4O)[C@H](O)[C@H]3O)[C@H]2O)[C@H](O)[C@H]1O
- phosphate [hydrogenphosphate]: CHEBI:43474; formula HO4P, charge -2; SMILES O=P([O-])([O-])O
Reaction SMILES (left to right): CC(C)=CCC/C(C)=C/CC/C(C)=C/CC/C(C)=C\CC/C(C)=C\CC/C(C)=C\CC/C(C)=C\CC/C(C)=C\CC/C(C)=C\CC/C(C)=C\CC/C(C)=C\COP(=O)([O-])OP(=O)([O-])O[C@H]1O[C@H](CO)[C@@H](O[C@@H]2O[C@H](CO)[C@@H](O)[C@H](O[C@H]3O[C@H](CO)[C@@H](O)[C@H](O)[C@@H]3O[C@@H]3O[C@H](C(=O)[O-])[C@@H](O[C@@H]4O[C@H](CO)[C@@H](O)[C@H](O)[C@@H]4O)[C@H](O)[C@H]3O)[C@H]2O)[C@H](O)[C@H]1O.C=C(OP(=O)([O-])[O-])C(=O)[O-]>>CC(C)=CCC/C(C)=C/CC/C(C)=C/CC/C(C)=C\CC/C(C)=C\CC/C(C)=C\CC/C(C)=C\CC/C(C)=C\CC/C(C)=C\CC/C(C)=C\CC/C(C)=C\COP(=O)([O-])OP(=O)([O-])O[C@H]1O[C@H](CO)[C@@H](O[C@@H]2O[C@H](CO)[C@@H](O)[C@H](O[C@H]3O[C@H](CO)[C@@H](O)[C@H](O)[C@@H]3O[C@@H]3O[C@H](C(=O)[O-])[C@@H](O[C@@H]4O[C@@H]5COC(C)(C(=O)[O-])O[C@H]5[C@H](O)[C@@H]4O)[C@H](O)[C@H]3O)[C@H]2O)[C@H](O)[C@H]1O.O=P([O-])([O-])O
Status: approved, chemically balanced.

Literature: PMID:1657892

Enzyme classification: EC 2.5.1.95, xanthan pyruvate transferase
Cross-references: MetaCyc RXN-11802; KEGG R09760
Rhea entry RHEA:31503.
